GDP-3-dehydro-6-deoxy-alpha-D-mannose (cpd32735) in ModelSEED biochemistry

formula C16H21N5O15P2, charge -2, mass 585.314; SMILES C[C@H]1O[C@H](OP(=O)([O-])OP(=O)([O-])OC[C@H]2O[C@@H](n3cnc4c(=O)[nH]c(=N)[nH]c43)[C@H](O)[C@@H]2O)[C@@H](O)C(=O)[C@@H]1O; InChIKey PMOXJGGMVHCPLX-RFJYTXHLSA-L

Synonyms: GDP-3-dehydro-6-deoxymannose; GDP-3-keto-6-deoxymannose

MetaCyc CPD-17205

Formed in:
- GDP-4-dehydro-D-rhamnose <=> GDP-3-dehydro-6-deoxy-alpha-D-mannose (rxn44801)
Consumed in:
- H+ + Aminated-Amine-Donors + GDP-3-dehydro-6-deoxy-alpha-D-mannose <=> Deaminated-Amine-Donors + GDP-mycosamine (rxn48567)